general secretion pathway protein K
KEGG ortholog K02460
Symbol: gspK

## Pathways
* Bacterial secretion system (map03070)
* Biofilm formation - Vibrio cholerae (map05111)

## Functional classification
* KEGG Orthology (KO) > Brite Hierarchies > Protein families: signaling and cellular processes > Secretion system
* Secretion system > Type II secretion system > General secretion pathway protein

## Genes in model organisms
* Escherichia coli K-12 MG1655: gspK
* Pseudomonas aeruginosa PAO1: PA0682, xcpX

## Cross-references
* COG: COG3156
* TC: 3.A.15

## References
* Reeves PJ et al. Molecular cloning and characterization of 13 out genes from Erwinia carotovora subspecies carotovora: genes encoding members of a general secretion pathway (GSP) widespread in gram-negative bacteria. Mol Microbiol 8:443-56 (1993) PMID:8326859
